protoberberine
Homo sapiens, Comparative Toxicogenomics Database, MeSH C009090

Interactions in context:
- protoberberine analog inhibits the reaction [[3'-O-(4-benzoyl)benzoyladenosine 5'-triphosphate results in increased activity of P2RX7 protein] which results in increased secretion of IL1B protein] (PMID 21320518)
- protoberberine analog inhibits the reaction [[3'-O-(4-benzoyl)benzoyladenosine 5'-triphosphate results in increased activity of P2RX7 protein] which results in increased secretion of IL2 protein] (PMID 21320518)
- protoberberine analog inhibits the reaction [[3'-O-(4-benzoyl)benzoyladenosine 5'-triphosphate results in increased activity of P2RX7 protein] which results in increased phosphorylation of MAPK1 protein] (PMID 21320518)
- protoberberine analog inhibits the reaction [[3'-O-(4-benzoyl)benzoyladenosine 5'-triphosphate results in increased activity of P2RX7 protein] which results in increased phosphorylation of MAPK3 protein] (PMID 21320518)
- protoberberine analog inhibits the reaction [3'-O-(4-benzoyl)benzoyladenosine 5'-triphosphate results in increased activity of P2RX7 protein] (PMID 21320518)
- protoberberine analog inhibits the reaction [[3'-O-(4-benzoyl)benzoyladenosine 5'-triphosphate results in increased activity of P2RX7 protein] which results in increased import of Calcium] (PMID 21320518)
